MNXR201260: reaction in the MetaNetX namespace

Reaction: 2-hydroxyisobutanoyl-CoA (MNXM162736) = acetone (MNXM398) + formyl-CoA (MNXM738242)
Mass and charge balanced.
Compounds:
- 2-hydroxyisobutanoyl-CoA (MNXM162736; chebi:131780), C25H38N7O18P3S, charge -4, SMILES CC(C)(O)C(=O)SCCNC(=O)CCNC(=O)[C@H](O)C(C)(C)COP(=O)([O-])OP(=O)([O-])OC[C@H]1O[C@@H](N2C=NC3=C2N=CN=C3N)[C@H](O)[C@@H]1OP(=O)([O-])[O-]
- acetone (MNXM398; chebi:15347), C3H6O, charge 0, SMILES CC(C)=O
- formyl-CoA (MNXM738242; chebi:57376), C22H32N7O17P3S, charge -4, SMILES CC(C)(COP(=O)([O-])OP(=O)([O-])OC[C@H]1O[C@@H](N2C=NC3=C2N=CN=C3N)[C@H](O)[C@@H]1OP(=O)([O-])[O-])[C@@H](O)C(=O)NCCC(=O)NCCSC=O

The same reaction in each source database:
- Rhea 69424: 2-hydroxyisobutanoyl-CoA = formyl-CoA + acetone
